Pathway figure: Exploring targets and signaling pathways of paeonol involved in relieving inflammation based on modern technology
Paper: Exploring targets and signaling pathways of paeonol involved in relieving inflammation based on modern technology. Jian-hong Qi, et al. Mol Divers. 2021 Aug 31 ;26(3):1731-1742. PMC8405392, F4
Candidate Homo sapiens genes, from OCR of the figure and alias matching: TNF, ALB, PTEN, PTPRC, RARA, ACE, TTR, MMP3, MMP13, MAPK8, PTPN22, PTGS2, TGM2, ALOX5, NFKBIA, RELA, ELANE, ADRB2, IL2, ESR2, MMP9

Caption: Target-signaling pathway network of paeonol anti-inflammatory activity. From the inside to the outside: the circle is target, the diamond is paeonol and inflammation, and the inverted triangle is the signaling pathway. Node size: larger nodes indicate more important ones
